T Cell Receptor Signaling (SBML model, repository sybila/biodivine-boolean-models) (part 3 of 3)

Publication: PMID 17722974

Cellular decisions are determined by complex molecular interaction networks. Large-scale signaling networks are currently being reconstructed, but the kinetic parameters and quantitative data that would allow for dynamic modeling are still scarce. Therefore, computational studies based upon the structure of these networks are of great interest. Here, a methodology relying on a logical formalism is applied to the functional analysis of the complex signaling network governing the activation of T cells via the T cell receptor, the CD4/CD8 co-receptors, and the accessory signaling receptor CD28. Our large-scale Boolean model, which comprises 94 nodes and 123 interactions and is based upon well-established qualitative knowledge from primary T cells, reveals important structural features (e.g., feedback loops and network-wide dependencies) and recapitulates the global behavior of this network for an array of published data on T cell activation in wild-type and knock-out conditions. More importantly, the model predicted unexpected signaling events after antibody-mediated perturbation of CD28 and after genetic knockout of the kinase Fyn that were subsequently experimentally validated. Finally, we show that the logical model reveals key elements and potential failure modes in network functioning and provides candidates for missing links. In summary, our large-scale logical model for T cell activation proved to be a promising in silico tool, and it inspires immunologists to ask new questions. We think that it holds valuable potential in foreseeing the effects of drugs and network modifications.


Logical rules
- jnk: level 1 if S_53 = 1 or S_7 = 1; otherwise 0
   inputs: mekk1 (activates), mkk4 (activates)
   Mekk1 and mkk4 each activate jnk [1].
- ccblp2: level 1 if S_76 = 1 and S_73 = 1; otherwise 0
   inputs: ccblr (activates), fyn (activates)
   Upon Fyn phosphorylation, ccbl can inhibit plcg[30]. This is one out of 2 mechanisms ccbl is involved in, and we call it ccblp2 (pool 2, see legend). Since ccbl mediated inhibition is slower than the early events, t=2.
- bad: level 1 if not (S_43 = 1); otherwise 0
   inputs: pkb (inhibits)
   pkb inhibits bad [1,2].
- csk: level 1 if S_23 = 1; otherwise 0
   inputs: pag (activates)
   pag activates csk [1].
- rasgrp: level 1 if S_81 = 1; otherwise 0
   inputs: dag (activates)
   dag activates rasgrp [1].
- mkk4: level 1 if S_55 = 1 or S_53 = 1; otherwise 0
   inputs: mlk3 (activates), mekk1 (activates)
   Mekk1 or mlk3 activate mkk4 [1].
- cabin1: level 1 if not (S_35 = 1); otherwise 0
   inputs: camk4 (inhibits)
   camk4 deactivates cabin1 [1,2].
- gab2: level 1 if S_59 = 1 and S_16 = 1 and S_20 = 1 or S_72 = 1 and S_16 = 1 and S_20 = 1; otherwise 0
   inputs: zap70 (activates), gads (activates), lat (activates), grb2 (activates)
   zap70 activates gab2 upon binding to lat and grb2 or gads [1,2,3].
- gadd45: level 1 if S_15 = 1; otherwise 0
   inputs: unknown_input (activates)
   Regulation of gadd45 is not clear, thus we set an external input to it. Default value is 1. [1].
- ikkab: level 1 if S_29 = 1 and S_57 = 1; otherwise 0
   inputs: camk2 (activates), ikkg (activates)
   ikkg and camk2 activate ikkab [1,2,3,4].
- ip3: level 1 if S_31 = 1; otherwise 0
   inputs: plcga (activates)
   Plcga activates ip3 [1].
- card11: level 1 if S_15 = 1; otherwise 0
   inputs: unknown_input (activates)
   Regulation of card11 is not clear, thus we set an external input to it. Default value is 1. [1].
- zap70: level 1 if S_75 = 1 and S_63 = 1 and not (S_21 = 1); otherwise 0
   inputs: ccblp1 (inhibits), tcrp (activates), abl (activates)
   Abl and tcrp activate zap70, while ccblp1 deactivates zap70 and is dominant over the positive regulators [1,2].
- ap1: level 1 if S_83 = 1 and S_46 = 1; otherwise 0
   inputs: jun (activates), fos (activates)
   Jun and fos activate ap1 [1].
- gsk3: level 1 if not (S_43 = 1); otherwise 0
   inputs: pkb (inhibits)
   pkb inhibits p27k [1,2,3].
- rsk: level 1 if S_58 = 1; otherwise 0
   inputs: erk (activates)
   erk activates rsk via phosphorylation[1, 2].
- lat: level 1 if S_16 = 1; otherwise 0
   inputs: zap70 (activates)
   ZAP70 activates lat [1].
- ccblp1: level 1 if S_76 = 1 and S_16 = 1; otherwise 0
   inputs: ccblr (activates), zap70 (activates)
   ccbl binds to activated (and thus phosphorylated) zap70, leading to the ubiquination and subsequent degradation of zap70 and tcr[31]. This is one out of 2 mechanisms ccbl is involved in, and we call it ccblp1 (pool 1, see legend). Since ccbl mediated degradation has to be slower than the early events, t
- calpr1: level 1 if S_66 = 1; otherwise 0
   inputs: unknown_input2 (activates)
   Regulation of calpr1 is not clear, thus we set an external input to it. Default value is 0. [1].
- pag: level 1 if S_73 = 1 and not (S_69 = 1); otherwise 0
   inputs: tcrb (inhibits), fyn (activates)
   Pag is activated by fyn and deactivated by tcrb [1]. Tcrb is dominant over fyn activation [1].
- gap: level 1 if S_33 = 1; otherwise 0
   inputs: unknown_input3 (activates)
   GTP activating proteins (gaps) are important regulators of ras activation but their own regulation is not clear[2]; they are included in the model with an external input. [1].
- akap79: level 1 if S_66 = 1; otherwise 0
   inputs: unknown_input2 (activates)
   Regulation of akap79 is not clear, thus we set an external input to it. Default value is 0. [1].
- cblb: level 1 if not (S_56 = 1); otherwise 0
   inputs: cd28 (inhibits)
   Cblb is deactivated by cd28 [1,2].
- p38: level 1 if S_16 = 1 and not (S_11 = 1); otherwise 0
   inputs: gadd45 (inhibits), zap70 (activates)
   gadd45 inhibits the zap70 mediated activation of p38[24].
- ikkg: level 1 if S_70 = 1 and S_62 = 1; otherwise 0
   inputs: card11a (activates), pkcth (activates)
   card11a and pkcth activate ikg [1, 2, 3, 4, 5].
- plcga: level 1 if S_90 = 1 and S_78 = 1 and S_61 = 1 and S_77 = 1 and S_16 = 1 and not (S_2 = 1); otherwise 0
   inputs: plcgb (activates), vav1 (activates), itk (activates), slp76 (activates), zap70 (activates), ccblp2 (inhibits)
   Plcga can be activates by itk and plgb and slp76 and vav1 and zap 70, OR plgb and rlk and slp76 and vav1 and zap 70. Plcga has on dominant negative regulator: ccblp2 [1].
- calcin: level 1 if S_86 = 1 and not (S_8 = 1 or S_25 = 1 or S_22 = 1); otherwise 0
   inputs: cam (activates), cabin1 (inhibits), akap79 (inhibits), calpr1 (inhibits)
   cam binds to and activates calcineurin (calcin), while cabin1, calpr1, akap79 inhibit calcin; negative regulators are dominant over cam [1, 2, 3, 4].
- creb: level 1 if S_19 = 1; otherwise 0
   inputs: rsk (activates)
   rsk activates creb [1].
- camk4: level 1 if S_86 = 1; otherwise 0
   inputs: cam (activates)
   camk2 activation is dependent on calmodulin (cam) activation [1,2].
- ca: level 1 if S_13 = 1; otherwise 0
   inputs: ip3 (activates)
   ip3 activates calcium [1].
- p27k: level 1 if not (S_43 = 1); otherwise 0
   inputs: pkb (inhibits)
   pkb inhibits p27k [1, 2, 3].
- shp1: level 1 if S_44 = 1 and not (S_58 = 1); otherwise 0
   inputs: erk (inhibits), lckp1 (activates)
   lckp1 and not erk activates shp1 [1,2,3].
- nfat: level 1 if S_32 = 1; otherwise 0
   inputs: calcin (activates)
   calcineurin dephosphorylates nfat leading to nuclear translocation and activation of nfat [1,2, 3, 4].
- cdc42: level 1 if S_66 = 1; otherwise 0
   inputs: unknown_input2 (activates)
   Regulation of cdc42 is not clear, thus we set an external input to it. Default value is 0. [1].
- cyc1: level 1 if not (S_18 = 1); otherwise 0
   inputs: gsk3 (inhibits)
   Gsk3 inhibits cyc1 [1,2].
- rac1p1: level 1 if S_54 = 1 and S_78 = 1; otherwise 0
   inputs: rac1r (activates), vav1 (activates)
   Rac1r and vav1 activate rac1p1 [1].
- pkb: level 1 if S_98 = 1; otherwise 0
   inputs: pdk1 (activates)
   pdk1 activates pkb [1].
- lckp1: level 1 if S_85 = 1 and S_50 = 1 and S_5 = 1 and not (S_4 = 1) and not (S_38 = 1); otherwise 0
   inputs: lckr (activates), cd45 (activates), cd4 (activates), shp1 (inhibits), csk (inhibits)
   lckp1 is activated when cd45, cd4, and lckr are all active and shp1 and csk are inactive [1,2].
- Dummy: level 1 if S_90 = 1 and S_78 = 1 and S_61 = 1 and S_77 = 1 and S_16 = 1 and not (S_2 = 1); otherwise 0
   inputs: plcgb (activates), vav1 (activates), itk (activates), slp76 (activates), zap70 (activates), ccblp2 (inhibits)
- jun: level 1 if S_1 = 1; otherwise 0
   inputs: jnk (activates)
   jnk activates jun[1,2].
- p70s: level 1 if S_98 = 1; otherwise 0
   inputs: pdk1 (activates)
   pdk1 activates p70s [1].
- p21c: level 1 if not (S_43 = 1); otherwise 0
   inputs: pkb (inhibits)
   pkb inhibits p21c [1, 2, 3].
- mek: level 1 if S_99 = 1; otherwise 0
   inputs: raf (activates)
   Raf activates mek [1].
- lckr: level 1 if S_10 = 1; otherwise 0
   inputs: lckr_input (activates)
   Input to the system (presence of Lck in the cell). Default value is 1. [1].
- lckp2: level 1 if S_50 = 1 and S_69 = 1; otherwise 0
   inputs: lckr (activates), tcrb (activates)
   The second pool of lck is activated by tcrb and lckr [1].
- xx: level 1 if S_56 = 1; otherwise 0
   inputs: cd28 (activates)
   x is activated by cdc28 [1].
- mekk1: level 1 if S_40 = 1 or S_74 = 1 or S_100 = 1; otherwise 0
   inputs: rac1p2 (activates), cdc42 (activates), hpk1 (activates)
   Cdc42, Hpk1 and rac1p2 each activate mekk1 [1].
- rac1r: level 1 if S_15 = 1; otherwise 0
   inputs: unknown_input (activates)
   Input to the system (presence of rac1 in the cell). Default value is 1. [1].
- mlk3: level 1 if S_42 = 1 or S_74 = 1; otherwise 0
   inputs: rac1p1 (activates), hpk1 (activates)
   hpk1 or rac1p1 activate mlk3 [1].
- cd28: level 1 if S_30 = 1; otherwise 0
   inputs: cd28_input (activates)
   Ligand_antibody is a positive regulator of CD28 [1].
- camk2: level 1 if S_86 = 1; otherwise 0
   inputs: cam (activates)
   cam (calmodulin) activates calmodulin-dependent kinase II (camk2) [1,2].
- erk: level 1 if S_49 = 1; otherwise 0
   inputs: mek (activates)
   mek activates erk [1].
- gads: level 1 if S_20 = 1; otherwise 0
   inputs: lat (activates)
   lat activates gads [1].
- ras: level 1 if S_91 = 1 and S_6 = 1 and not (S_24 = 1); otherwise 0
   inputs: sos (activates), rasgrp (activates), gap (inhibits)
   sos and rasgrp and NOT gap activates ras [1].
- itk: level 1 if S_87 = 1 and S_77 = 1 and S_16 = 1; otherwise 0
   inputs: pip3 (activates), slp76 (activates), zap70 (activates)
   Itk is activated by pip3 when slp76 and zap70 are also active [1].
- pkcth: level 1 if S_81 = 1 and S_98 = 1 and S_78 = 1; otherwise 0
   inputs: pdk1 (activates), dag (activates), vav1 (activates)
   Activation of pkcth requires binding to dag, phosphorylation by pdk1, and vav1 [1].
- abl: level 1 if S_44 = 1 or S_73 = 1; otherwise 0
   inputs: lckp1 (activates), fyn (activates)
   fyn or lckp1 activate abl [1].
- tcrlig: level 1 if S_26 = 1; otherwise 0
   inputs: tcrlig_input (activates)
   Ligand_antibody is a positive regulator of tcrlig [1].
- nfkb: level 1 if not (S_94 = 1); otherwise 0
   inputs: ikb (inhibits)
   ikb inhibits nfkb [1,2].
- malt1: level 1 if S_15 = 1; otherwise 0
   inputs: unknown_input (activates)
   Regulation of malt1 is not clear, thus we set an external input to it. Default value is 1. [1]
- bclxl: level 1 if not (S_3 = 1); otherwise 0
   inputs: bad (inhibits)
   bad inhibits bclxl[1, 2, 3].
- tcrb: level 1 if S_64 = 1 and not (S_21 = 1); otherwise 0
   inputs: ccblp1 (inhibits), tcrlig (activates)
   Tcrlig activates tcr. Ccblp1 deactivates tcrb and is dominant over tcrlig [1,2].
- card11a: level 1 if S_67 = 1 and S_80 = 1 and S_14 = 1; otherwise 0
   inputs: bcl10 (activates), malt1 (activates), card11 (activates)
   The binding of malt1 to card11 and bcl10 forms the active card11 complex [1].
- ship1: level 1 if S_66 = 1; otherwise 0
   inputs: unknown_input2 (activates)
   Regulation of ship1 is not clear, thus we set an external input. Default value is 0. [1].
- grb2: level 1 if S_20 = 1; otherwise 0
   inputs: lat (activates)
   grb2 activates grb2 [1,2,3].
- fyn: level 1 if S_44 = 1 and S_85 = 1 or S_69 = 1 and S_50 = 1; otherwise 0
   inputs: lckr (activates), cd45 (activates), lckp1 (activates), tcrb (activates)
   lckp1 activates fyn when cd45 is active or tcrb activates fyn when lckr is active [1].
- hpk1: level 1 if S_20 = 1; otherwise 0
   inputs: lat (activates)
   lat activates hpk1 [1].
- tcrp: level 1 if S_69 = 1 and (S_44 = 1 or S_73 = 1); otherwise 0
   inputs: tcrb (activates), lckp1 (activates), fyn (activates)
   Fyn and tcrb or lckp1 and tcrb activate tcrp [1].
- ccblr: level 1 if S_15 = 1; otherwise 0
   inputs: unknown_input (activates)
   Input to the system (presence of ccbl in the cell). Default value is 1. [1]
- slp76: level 1 if S_16 = 1 and S_59 = 1 and not (S_9 = 1); otherwise 0
   inputs: zap70 (activates), gads (activates), gab2 (inhibits)
   zap70 and gads are required for activation of slp76, while gab2 deactivates slp76 and is dominant over both positive regulators [1,2,3,4,5].
- vav1: level 1 if S_16 = 1 and S_79 = 1 or S_52 = 1; otherwise 0
   inputs: sh3bp2 (activates), xx (activates), zap70 (activates)
   Vav1 can be activated by active ZAP70 and sh3bp2 or active kinase x [1].
- sh3bp2: level 1 if S_16 = 1 and S_20 = 1; otherwise 0
   inputs: zap70 (activates), lat (activates)
   sh3bp2 is activated by lat and zap70 [1,2].
- bcl10: level 1 if S_66 = 1; otherwise 0
   inputs: unknown_input2 (activates)
   Regulation of bcl10 is not clear, thus we set an external input to it. Default value is 1. [1].
- dag: level 1 if S_31 = 1 and not (S_96 = 1); otherwise 0
   inputs: plcga (activates), dgk (inhibits)
   Plga and not dgk active dag [1,2,3].
- sre: level 1 if S_100 = 1 or S_40 = 1; otherwise 0
   inputs: rac1p2 (activates), cdc42 (activates)
   Cdc42 or rac1p2 activate sre [1].
- fos: level 1 if S_58 = 1; otherwise 0
   inputs: erk (activates)
   erk activates fos [1].
- rlk: level 1 if S_44 = 1; otherwise 0
   inputs: lckp1 (activates)
   lckp1 activates rlk [1].
- cd45: level 1 if S_15 = 1; otherwise 0
   inputs: unknown_input (activates)
   Regulation of cd45 is not clear, thus we set an external input to it. Default value is 1. [1].
- cam: level 1 if S_36 = 1; otherwise 0
   inputs: ca (activates)
   Calcium binds to calmodulin and activates calmodulin [1,2].
- pip3: level 1 if S_89 = 1 and not (S_97 = 1 or S_71 = 1); otherwise 0
   inputs: pten (inhibits), pi3k (activates), ship1 (inhibits)
   pi3k leads to the production of pip3, while ship1 and pten inhibit this process[1].
- bcat: level 1 if not (S_18 = 1); otherwise 0
   inputs: gsk3 (inhibits)
   Gsk3 inhibits bcat [1,2].
- pi3k: level 1 if S_52 = 1 and not (S_27 = 1) or S_51 = 1 and not (S_27 = 1); otherwise 0
   inputs: xx (activates), cblb (inhibits), lckp2 (activates)
   cblb and lckp2 are activators of pi3k and x is a negative regulator dominant over both cblb and lckp2 [1].
- plcgb: level 1 if S_20 = 1; otherwise 0
   inputs: lat (activates)
   plcgb is activated by lat [1].
- sos: level 1 if S_72 = 1; otherwise 0
   inputs: grb2 (activates)
   grb2 activates sos [1].
- fkhr: level 1 if not (S_43 = 1); otherwise 0
   inputs: pkb (inhibits)
   pkb inhibits fkhr [1,2].
- vav3: level 1 if S_79 = 1; otherwise 0
   inputs: sh3bp2 (activates)
   sh3bp2 activates vav3 [1].
- ikb: level 1 if not (S_12 = 1); otherwise 0
   inputs: ikkab (inhibits)
   ikkab inhibits ikb [1,2,3].
- cre: level 1 if S_34 = 1; otherwise 0
   inputs: creb (activates)
   Creb activates cre [1].
- dgk: level 1 if S_69 = 1; otherwise 0
   inputs: tcrb (activates)
   dgks get activated after tcr activation [1].
- pten: level 1 if S_66 = 1; otherwise 0
   inputs: unknown_input2 (activates)
   Regulation of pten is not clear, thus we set an external input. Default value is 0. [1].
- pdk1: level 1 if S_87 = 1; otherwise 0
   inputs: pip3 (activates)
   pip3 is required for pdk1 activation[1,2].
- raf: level 1 if S_60 = 1; otherwise 0
   inputs: ras (activates)
- rac1p2: level 1 if S_54 = 1 and S_93 = 1; otherwise 0
   inputs: rac1r (activates), vav3 (activates)
   Vav3 and rac1r activate rac1p2 [1].
- shp2: level 1 if S_9 = 1; otherwise 0
   inputs: gab2 (activates)
   Gab2 activates shp2 [1].